Ligand: wnt11
Organism: Xenopus tropicalis
Protein name: Protein Wnt-11

Receptors in cell-cell communication lists:
- fzd10: listed by ConnectomeDB2025; inferred from the human pair; PMID 29717114
- fzd2: listed by ConnectomeDB2025; inferred from the human pair; PMID 29717114
- fzd5: listed by ConnectomeDB2025; inferred from the human pair; PMID 34564708
- fzd6: listed by ConnectomeDB2025; inferred from the human pair; PMID 29717114
- fzd7 (Frizzled-7): listed by ConnectomeDB2025; PMID 10862746
- fzd8: listed by ConnectomeDB2025; inferred from the human pair; PMID 29717114
- musk: listed by ConnectomeDB2025; inferred from the human pair; PMID 22309736
- ror2: listed by ConnectomeDB2025; inferred from the human pair; PMID 34911552